Atrazine degradation in Corynebacterium striatum
Subsystem of iCstr1197FB23 (BioModels MODEL2304270003), a genome-scale metabolic model of Corynebacterium striatum. It holds 2 reactions and 1 gene.

reaction | equation | compartment | EC | gene rule | PMID
UREASE: Urea carboxylase | ATP + Bicarbonate + Urea ⇌ ADP + Allophanate + H+ + Phosphate | default | 6.3.4.6 | - | -
ALPHNH: Allophanate hydrolase | Allophanate + H2O + 3 H+ → 2 CO2 + 2 Ammonium | default | 3.5.1.54 | I6J27_13045 | -